EC 3.4.22.38: cathepsin K (BRENDA) (part 5 of 16)
Reaction: Broad proteolytic activity. With small-molecule substrates and inhibitors, the major determinant of specificity is P2, which is preferably Leu, Met > Phe, and not Arg
Inhibitors (-) in Homo sapiens: 1,4-anhydro-3,5,6-trideoxy-3-([(2S)-3-(1-methylcyclopentyl)-2-[([3-methyl-4-[(methylsulfonyl)amino]phenyl]carbonyl)amino]propanoyl]amino)-L-glycero-hex-2-ulose [Ayesa 2009]; 1,4-anhydro-3,5,6-trideoxy-3-([(2S)-3-(1-methylcyclopentyl)-2-[([3-methyl-4-[(phenylsulfonyl)amino]phenyl]carbonyl)amino]propanoyl]amino)-L-glycero-hex-2-ulose [Ayesa 2009]; 1,4-anhydro-3,5,6-trideoxy-3-([(2S)-3-(1-methylcyclopentyl)-2-[([3-[(methylsulfonyl)amino]phenyl]carbonyl)amino]propanoyl]amino)-L-glycero-hex-2-ulose [Ayesa 2009]; 1,4-anhydro-3,5,6-trideoxy-3-([(2S)-3-(1-methylcyclopentyl)-2-[([4-[(methylsulfonyl)amino]phenyl]carbonyl)amino]propanoyl]amino)-L-glycero-hex-2-ulose [Ayesa 2009]; 1,4-anhydro-3,5,6-trideoxy-3-([(2S)-3-(1-methylcyclopentyl)-2-[([4-[(phenylsulfonyl)amino]phenyl]carbonyl)amino]propanoyl]amino)-L-glycero-hex-2-ulose [Ayesa 2009]; 1,4-anhydro-3,5,6-trideoxy-3-([(2S)-3-(1-methylcyclopentyl)-2-[([4-[(pyridin-2-ylsulfonyl)amino]phenyl]carbonyl)amino]propanoyl]amino)-L-glycero-hex-2-ulose [Ayesa 2009]; 1,4-anhydro-3,5,6-trideoxy-3-([(2S)-3-(1-methylcyclopentyl)-2-[([4-[(pyridin-3-ylsulfonyl)amino]phenyl]carbonyl)amino]propanoyl]amino)-L-glycero-hex-2-ulose [Ayesa 2009]; 1,4-anhydro-3,5,6-trideoxy-3-([(2S)-3-(1-methylcyclopentyl)-2-[([4-[(pyridin-4-ylsulfonyl)amino]phenyl]carbonyl)amino]propanoyl]amino)-L-glycero-hex-2-ulose [Ayesa 2009]; 1,4-anhydro-3,5,6-trideoxy-3-([(2S)-3-(1-methylcyclopentyl)-2-[([4-[(thiophen-2-ylsulfonyl)amino]phenyl]carbonyl)amino]propanoyl]amino)-L-glycero-hex-2-ulose [Ayesa 2009]; 1,4-anhydro-3,5,6-trideoxy-3-([(2S)-3-(1-methylcyclopentyl)-2-[([4-[methyl(methylsulfonyl)amino]phenyl]carbonyl)amino]propanoyl]amino)-L-glycero-hex-2-ulose [Ayesa 2009]; 1,4-anhydro-3,5,6-trideoxy-3-([(2S)-3-(1-methylcyclopentyl)-2-[([6-[(methylsulfonyl)amino]pyridin-3-yl]carbonyl)amino]propanoyl]amino)-L-glycero-hex-2-ulose [Ayesa 2009]; 1,4-anhydro-3,5,6-trideoxy-3-([(2S)-3-(1-methylcyclopentyl)-2-[([6-[(phenylsulfonyl)amino]pyridin-3-yl]carbonyl)amino]propanoyl]amino)-L-glycero-hex-2-ulose [Ayesa 2009]; 1,4-anhydro-3,5,6-trideoxy-3-[[(2S)-2-([[4-([[(dimethylamino)methyl]sulfonyl]amino)phenyl]carbonyl]amino)-3-(1-methylcyclopentyl)propanoyl]amino]-L-glycero-hex-2-ulose [Ayesa 2009]; 1,4-anhydro-3,5,6-trideoxy-3-[[(2S)-2-[([2-methoxy-4-[(methylsulfonyl)amino]phenyl]carbonyl)amino]-3-(1-methylcyclopentyl)propanoyl]amino]-L-glycero-hex-2-ulose [Ayesa 2009]; 1,4-anhydro-3,5,6-trideoxy-3-[[(2S)-2-[([3-fluoro-4-[(methylsulfonyl)amino]phenyl]carbonyl)amino]-3-(1-methylcyclopentyl)propanoyl]amino]-L-glycero-hex-2-ulose [Ayesa 2009]
Inhibitors (-) in Homo sapiens: 1,4-anhydro-3,5,6-trideoxy-3-[[(2S)-2-[([3-methoxy-4-[(methylsulfonyl)amino]phenyl]carbonyl)amino]-3-(1-methylcyclopentyl)propanoyl]amino]-L-glycero-hex-2-ulose [Ayesa 2009]; 1,4-anhydro-3,5,6-trideoxy-3-[[(2S)-2-[([4-[(ethylsulfonyl)amino]phenyl]carbonyl)amino]-3-(1-methylcyclopentyl)propanoyl]amino]-L-glycero-hex-2-ulose [Ayesa 2009]; 1,4-anhydro-3,5,6-trideoxy-3-[[(2S)-2-[[(4-[[(2,4-dimethyl-1,3-thiazol-5-yl)sulfonyl]amino]phenyl)carbonyl]amino]-3-(1-methylcyclopentyl)propanoyl]amino]-L-glycero-hex-2-ulose [Ayesa 2009]; 1,4-anhydro-3,5,6-trideoxy-3-[[(2S)-2-[[(4-[[(2-fluorophenyl)sulfonyl]amino]phenyl)carbonyl]amino]-3-(1-methylcyclopentyl)propanoyl]amino]-L-glycero-hex-2-ulose [Ayesa 2009]; 1,4-anhydro-3,5,6-trideoxy-3-[[(2S)-2-[[(4-[[(3-fluorophenyl)sulfonyl]amino]phenyl)carbonyl]amino]-3-(1-methylcyclopentyl)propanoyl]amino]-L-glycero-hex-2-ulose [Ayesa 2009]; 1,4-anhydro-3,5,6-trideoxy-3-[[(2S)-2-[[(4-[[(3-methoxyphenyl)sulfonyl]amino]phenyl)carbonyl]amino]-3-(1-methylcyclopentyl)propanoyl]amino]-L-glycero-hex-2-ulose [Ayesa 2009]; 1,4-anhydro-3,5,6-trideoxy-3-[[(2S)-2-[[(4-[[(4-fluorophenyl)sulfonyl]amino]phenyl)carbonyl]amino]-3-(1-methylcyclopentyl)propanoyl]amino]-L-glycero-hex-2-ulose [Ayesa 2009]; 1,4-anhydro-3,5,6-trideoxy-3-[[(2S)-2-[[(4-[[(4-methoxyphenyl)sulfonyl]amino]phenyl)carbonyl]amino]-3-(1-methylcyclopentyl)propanoyl]amino]-L-glycero-hex-2-ulose [Ayesa 2009]; 1,4-anhydro-3,5,6-trideoxy-3-[[(2S)-3-(1-methylcyclopentyl)-2-([[4-(methylsulfamoyl)phenyl]carbonyl]amino)propanoyl]amino]-L-glycero-hex-2-ulose [Ayesa 2009]; 1,4-anhydro-3,5,6-trideoxy-3-[[(2S)-3-(1-methylcyclopentyl)-2-([[4-([[4-(1-methylethyl)-1,3-thiazol-2-yl]sulfonyl]amino)phenyl]carbonyl]amino)propanoyl]amino]-L-glycero-hex-2-ulose [Ayesa 2009]; 1,4-anhydro-3,5,6-trideoxy-3-[[(2S)-3-(1-methylcyclopentyl)-2-[[(4-sulfamoylphenyl)carbonyl]amino]propanoyl]amino]-L-glycero-hex-2-ulose [Ayesa 2009]; 1,4-anhydro-3,5,6-trideoxy-3-[[(2S)-3-(1-methylcyclopentyl)-2-[[(4-[[(1-methyl-1H-imidazol-2-yl)sulfonyl]amino]phenyl)carbonyl]amino]propanoyl]amino]-L-glycero-hex-2-ulose [Ayesa 2009]; 1,4-anhydro-3,5,6-trideoxy-3-[[(2S)-3-(1-methylcyclopentyl)-2-[[(4-[[(1-methylethyl)sulfonyl]amino]phenyl)carbonyl]amino]propanoyl]amino]-L-glycero-hex-2-ulose [Ayesa 2009]; 1,4-anhydro-3,5,6-trideoxy-3-[[(2S)-3-(1-methylcyclopentyl)-2-[[(4-[[(2,2,2-trifluoroethyl)sulfonyl]amino]phenyl)carbonyl]amino]propanoyl]amino]-L-glycero-hex-2-ulose [Ayesa 2009]; 1,4-anhydro-3,5,6-trideoxy-3-[[(2S)-3-(1-methylcyclopentyl)-2-[[(4-[[(2-methylphenyl)sulfonyl]amino]phenyl)carbonyl]amino]propanoyl]amino]-L-glycero-hex-2-ulose [Ayesa 2009]
Inhibitors (-) in Homo sapiens: 1,4-anhydro-3,5,6-trideoxy-3-[[(2S)-3-(1-methylcyclopentyl)-2-[[(4-[[(4-methyl-1,3-thiazol-2-yl)sulfonyl]amino]phenyl)carbonyl]amino]propanoyl]amino]-L-glycero-hex-2-ulose [Ayesa 2009]; 1,4-anhydro-3,5,6-trideoxy-3-[[(2S)-3-(1-methylcyclopentyl)-2-[[(4-[[(4-methylpyridin-3-yl)sulfonyl]amino]phenyl)carbonyl]amino]propanoyl]amino]-L-glycero-hex-2-ulose [Ayesa 2009]; 1,4-anhydro-3,5,6-trideoxy-3-[[(2S)-3-(1-methylcyclopentyl)-2-[[(4-[[(5-methyl-1,3-thiazol-2-yl)sulfonyl]amino]phenyl)carbonyl]amino]propanoyl]amino]-L-glycero-hex-2-ulose [Ayesa 2009]; 1,4-anhydro-3,5,6-trideoxy-3-[[4-methyl-N-(thiophen-3-ylcarbonyl)-L-leucyl]amino]-L-glycero-hex-2-ulose [Ayesa 2009]; 1,4-anhydro-3-[[(2S)-2-[([3-chloro-4-[(methylsulfonyl)amino]phenyl]carbonyl)amino]-3-(1-methylcyclopentyl)propanoyl]amino]-3,5,6-trideoxy-L-glycero-hex-2-ulose [Ayesa 2009]; 1,4-anhydro-3-[[(2S)-2-[([3-chloro-4-[(phenylsulfonyl)amino]phenyl]carbonyl)amino]-3-(1-methylcyclopentyl)propanoyl]amino]-3,5,6-trideoxy-L-glycero-hex-2-ulose [Ayesa 2009]; 1,4-anhydro-3-[[(2S)-2-[([4-[(benzylsulfonyl)amino]phenyl]carbonyl)amino]-3-(1-methylcyclopentyl)propanoyl]amino]-3,5,6-trideoxy-L-glycero-hex-2-ulose [Ayesa 2009]; 1,4-anhydro-3-[[(2S)-2-[([4-[(butylsulfonyl)amino]phenyl]carbonyl)amino]-3-(1-methylcyclopentyl)propanoyl]amino]-3,5,6-trideoxy-L-glycero-hex-2-ulose [Ayesa 2009]; 1,4-anhydro-3-[[(2S)-2-[([4-[(cyclopropylsulfonyl)amino]phenyl]carbonyl)amino]-3-(1-methylcyclopentyl)propanoyl]amino]-3,5,6-trideoxy-L-glycero-hex-2-ulose [Ayesa 2009]; 1,4-anhydro-3-[[(2S)-2-[[(4-[[(2-chloropyridin-3-yl)sulfonyl]amino]phenyl)carbonyl]amino]-3-(1-methylcyclopentyl)propanoyl]amino]-3,5,6-trideoxy-L-glycero-hex-2-ulose [Ayesa 2009]; 1,4-anhydro-3-[[(2S)-2-[[(4-[[(2-cyanophenyl)sulfonyl]amino]phenyl)carbonyl]amino]-3-(1-methylcyclopentyl)propanoyl]amino]-3,5,6-trideoxy-L-glycero-hex-2-ulose [Ayesa 2009]; 1,4-anhydro-3-[[(2S)-2-[[(4-[[(3-cyanophenyl)sulfonyl]amino]phenyl)carbonyl]amino]-3-(1-methylcyclopentyl)propanoyl]amino]-3,5,6-trideoxy-L-glycero-hex-2-ulose [Ayesa 2009]; 1,4-anhydro-3-[[(2S)-2-[[(4-[[(4-cyanophenyl)sulfonyl]amino]phenyl)carbonyl]amino]-3-(1-methylcyclopentyl)propanoyl]amino]-3,5,6-trideoxy-L-glycero-hex-2-ulose [Ayesa 2009]; 1,4-anhydro-3-[[(2S)-2-[[(4-[[(cyclohexylmethyl)sulfonyl]amino]phenyl)carbonyl]amino]-3-(1-methylcyclopentyl)propanoyl]amino]-3,5,6-trideoxy-L-glycero-hex-2-ulose [Ayesa 2009]; 3-[[(2S)-2-[([3-acetyl-4-[(methylsulfonyl)amino]phenyl]carbonyl)amino]-3-(1-methylcyclopentyl)propanoyl]amino]-1,4-anhydro-3,5,6-trideoxy-L-glycero-hex-2-ulose [Ayesa 2009]
Inhibitors (-) in Homo sapiens: 3-[[(2S)-2-[[(4-[[(4-aminophenyl)sulfonyl]amino]phenyl)carbonyl]amino]-3-(1-methylcyclopentyl)propanoyl]amino]-1,4-anhydro-3,5,6-trideoxy-L-glycero-hex-2-ulose [Ayesa 2009]; 1,3-bis(CBZ-Leu-NH)-2-propanone [Kozloff 2009]; 3-bromo-N-[1-[(cyanomethyl)carbamoyl]cyclohexyl]benzamide (moderate inhibition) [Ravikumar 2008]; 4'-(4-tert-butylpiperazin-1-yl)-N-[1-[(cyanomethyl)carbamoyl]cyclohexyl]biphenyl-4-carboxamide (strong inhibition) [Ravikumar 2008]; 4'-[4-(tert-butylamino)piperidin-1-yl]-N-[1-[(cyanomethyl)carbamoyl]cyclohexyl]biphenyl-4-carboxamide (strong inhibition) [Ravikumar 2008]; 4-amino-N-[1-[(cyanomethyl)carbamoyl]cyclohexyl]benzamide (moderate inhibition) [Ravikumar 2008]; 4-bromo-N-[1-[(cyanomethyl)carbamoyl]cyclohexyl]benzamide (moderate inhibition) [Ravikumar 2008]; 4-cyano-N-[1-[(cyanomethyl)carbamoyl]cyclohexyl]benzamide (moderate inhibition) [Ravikumar 2008]; 4-[2-(1,4'-bipiperidin-1'-yl)-1,3-thiazol-4-yl]-N-[1-[(cyanomethyl)carbamoyl]cyclohexyl]benzamide (strong inhibition) [Ravikumar 2008]; 4-[2-(4-tert-butylpiperazin-1-yl)-1,3-thiazol-4-yl]-N-[1-[(cyanomethyl)carbamoyl]cyclohexyl]benzamide (strong inhibition) [Ravikumar 2008]; 4-[2-[(3R)-3-aminopyrrolidin-1-yl]-1,3-thiazol-4-yl]-N-[1-[(cyanomethyl)carbamoyl]cyclohexyl]benzamide (strong inhibition) [Ravikumar 2008]; 5-bromo-N-[1-[(cyanomethyl)carbamoyl]cyclohexyl]thiophene-2-carboxamide (moderate inhibition) [Ravikumar 2008]; benzyl (2S,3R)-1-(cyanomethylamino)-3-hydroxy-1-oxobutan-2-ylcarbamate (weak inhibition) [Ravikumar 2008]; benzyl (2S,3S)-1-(cyanomethylamino)-3-methyl-1-oxopentan-2-ylcarbamate (weak inhibition) [Ravikumar 2008]; benzyl [(1S)-1-[(cyanomethyl)carbamoyl]-2,2-dimethylpropyl]carbamate (weak inhibition) [Ravikumar 2008]; benzyl [(1S)-2-[(cyanomethyl)amino]-1-(naphthalen-2-ylmethyl)-2-oxoethyl]carbamate (weak inhibition) [Ravikumar 2008]; benzyl [1-[(cyanomethyl)carbamoyl]cyclohexyl]carbamate (moderate inhibition) [Ravikumar 2008]; benzyl [1-[(cyanomethyl)carbamoyl]cyclopentyl]carbamate (weak inhibition) [Ravikumar 2008]; construction of a three-dimensional pharmacophore model for cathepsin K inhibitor screening and development using the enzyme crystal structure complexed with a ketoamide inhibitor, docking and inhibitor binding structure, validation of pharmacophore hypothesis, overview [Ravikumar 2008]; N-[1-[(cyanomethyl)carbamoyl]cyclohexyl]-2-pyridin-4-yl-1,3-thiazole-4-carboxamide (moderate inhibition) [Ravikumar 2008]; N-[1-[(cyanomethyl)carbamoyl]cyclohexyl]-4'-(4-fluoropiperidin-4-yl)biphenyl-4-carboxamide (strong inhibition) [Ravikumar 2008]
Inhibitors (-) in Homo sapiens: N-[1-[(cyanomethyl)carbamoyl]cyclohexyl]-4'-(dimethylamino)biphenyl-4-carboxamide (strong inhibition) [Ravikumar 2008]; N-[1-[(cyanomethyl)carbamoyl]cyclohexyl]-4'-(piperazin-1-ylsulfonyl)biphenyl-4-carboxamide (strong inhibition) [Ravikumar 2008]; N-[1-[(cyanomethyl)carbamoyl]cyclohexyl]-4'-isoxazol-5-ylbiphenyl-4-carboxamide (strong inhibition) [Ravikumar 2008]; N-[1-[(cyanomethyl)carbamoyl]cyclohexyl]-4'-piperazin-1-ylbiphenyl-4-carboxamide (strong inhibition) [Ravikumar 2008]; N-[1-[(cyanomethyl)carbamoyl]cyclohexyl]-4'-[(1-methylpiperidin-3-yl)oxy]biphenyl-4-carboxamide (strong inhibition) [Ravikumar 2008]; N-[1-[(cyanomethyl)carbamoyl]cyclohexyl]-4'-[(1-methylpiperidin-4-yl)oxy]biphenyl-4-carboxamide (strong inhibition) [Ravikumar 2008]; N-[1-[(cyanomethyl)carbamoyl]cyclohexyl]-4'-[methyl(1-methylpyrrolidin-3-yl)amino]biphenyl-4-carboxamide (strong inhibition) [Ravikumar 2008]; N-[1-[(cyanomethyl)carbamoyl]cyclohexyl]-4'-[[(2S)-1-methylpyrrolidin-2-yl]methoxy]biphenyl-4-carboxamide (strong inhibition) [Ravikumar 2008]; N-[1-[(cyanomethyl)carbamoyl]cyclohexyl]-4'-[[1-(2-hydroxyethyl)piperidin-4-yl]oxy]biphenyl-4-carboxamide (strong inhibition) [Ravikumar 2008]; N-[1-[(cyanomethyl)carbamoyl]cyclohexyl]-4'-[[1-(2-methoxyethyl)piperidin-4-yl]oxy]biphenyl-4-carboxamide (strong inhibition) [Ravikumar 2008]; N-[1-[(cyanomethyl)carbamoyl]cyclohexyl]-4'-[[4-(2,2,2-trifluoroethyl)piperazin-1-yl]sulfonyl]biphenyl-4-carboxamide (strong inhibition) [Ravikumar 2008]; N-[1-[(cyanomethyl)carbamoyl]cyclohexyl]-4-(2-morpholin-4-yl-1,3-thiazol-4-yl)benzamide (strong inhibition) [Ravikumar 2008]; N-[1-[(cyanomethyl)carbamoyl]cyclohexyl]-4-(2-[4-[(1-methylethyl)amino]piperidin-1-yl]-1,3-thiazol-4-yl)benzamide (strong inhibition) [Ravikumar 2008]; N-[1-[(cyanomethyl)carbamoyl]cyclohexyl]-4-(2-[4-[methyl(1-methylethyl)amino]piperidin-1-yl]-1,3-thiazol-4-yl)benzamide (strong inhibition) [Ravikumar 2008]; N-[1-[(cyanomethyl)carbamoyl]cyclohexyl]-4-(4-methylpiperazin-1-yl)benzamide (strong inhibition) [Ravikumar 2008]; N-[1-[(cyanomethyl)carbamoyl]cyclohexyl]-4-(4-propylpiperazin-1-yl)benzamide (strong inhibition) [Ravikumar 2008]; N-[1-[(cyanomethyl)carbamoyl]cyclohexyl]-4-morpholin-4-ylbenzamide (moderate inhibition) [Ravikumar 2008]; N-[1-[(cyanomethyl)carbamoyl]cyclohexyl]-4-[(4-methylpiperazin-1-yl)carbonyl]benzamide (moderate inhibition) [Ravikumar 2008]; N-[1-[(cyanomethyl)carbamoyl]cyclohexyl]-4-[(4-methylpiperazin-1-yl)sulfonyl]benzamide (moderate inhibition) [Ravikumar 2008]
Inhibitors (-) in Homo sapiens: N-[1-[(cyanomethyl)carbamoyl]cyclohexyl]-4-[2-(1-methylpiperidin-4-yl)-1,3-thiazol-4-yl]benzamide (strong inhibition) [Ravikumar 2008]; N-[1-[(cyanomethyl)carbamoyl]cyclohexyl]-4-[2-(4-methylpiperazin-1-yl)-1,3-thiazol-4-yl]benzamide (strong inhibition) [Ravikumar 2008]; N-[1-[(cyanomethyl)carbamoyl]cyclohexyl]-4-[2-(4-morpholin-4-ylpiperidin-1-yl)-1,3-thiazol-4-yl]benzamide (strong inhibition) [Ravikumar 2008]; N-[1-[(cyanomethyl)carbamoyl]cyclohexyl]-4-[2-(morpholin-4-ylmethyl)-1,3-thiazol-4-yl]benzamide (strong inhibition) [Ravikumar 2008]; N-[1-[(cyanomethyl)carbamoyl]cyclohexyl]-4-[2-(piperidin-4-yloxy)-1,3-thiazol-4-yl]benzamide (strong inhibition) [Ravikumar 2008]; N-[1-[(cyanomethyl)carbamoyl]cyclohexyl]-4-[2-[(4-methylpiperazin-1-yl)methyl]-1,3-thiazol-4-yl]benzamide (strong inhibition) [Ravikumar 2008]; N-[1-[(cyanomethyl)carbamoyl]cyclohexyl]-4-[2-[3-(dimethylamino)pyrrolidin-1-yl]-1,3-thiazol-4-yl]benzamide (strong inhibition) [Ravikumar 2008]; N-[1-[(cyanomethyl)carbamoyl]cyclohexyl]-4-[2-[4-(tetrahydro-2H-pyran-4-yl)piperazin-1-yl]-1,3-thiazol-4-yl]benzamide (strong inhibition) [Ravikumar 2008]; N-[1-[(cyanomethyl)carbamoyl]cyclohexyl]-4-[2-[methyl(4-methylpiperazin-1-yl)amino]-1,3-thiazol-4-yl]benzamide (strong inhibition) [Ravikumar 2008]; N-[1-[(cyanomethyl)carbamoyl]cyclohexyl]biphenyl-3-carboxamide (moderate inhibition) [Ravikumar 2008]; N-[1-[(cyanomethyl)carbamoyl]cyclohexyl]biphenyl-4-carboxamide (moderate inhibition) [Ravikumar 2008]; N2-[(benzyloxy)carbonyl]-N-(cyanomethyl)-2-methylleucinamide (weak inhibition) [Ravikumar 2008]; N2-[(benzyloxy)carbonyl]-N-(cyanomethyl)-4-methyl-L-leucinamide (moderate inhibition) [Ravikumar 2008]; N2-[(benzyloxy)carbonyl]-N-(cyanomethyl)-5,5,5-trifluoroleucinamide (moderate inhibition) [Ravikumar 2008]; N2-[(benzyloxy)carbonyl]-N-(cyanomethyl)-D-leucinamide (weak inhibition) [Ravikumar 2008]; N2-[(benzyloxy)carbonyl]-N-(cyanomethyl)-L-norleucinamide (moderate inhibition) [Ravikumar 2008]; RH00369 [Ravikumar 2008]; cystatin (different types, expression analysis in various cell types isolated from normal and neoplastic breast tissue, overview) [Kleer 2008]; N-(1-([(cyanomethyl)amino]carbonyl)cyclohexyl)-4-[2-(4-methylpiperazin-1-yl)-1,3-thiazol-4-yl]benzamide (i.e. L-006235 or CRA-013788/L) [Svelander 2009]; LHVS (a cell-permeable broad spectrum cathepsin inhibitor) [Wilson 2009]; 7-(2,2-dimethyl-propyl)-6-(1,3-dioxo-2,8-diaza-spiro[4.5]dec-2-ylmethyl)-7H-pyrrolo[2,3-d] pyrimidine-2-carbonitrile [Teno 2008b]
Inhibitors (-) in Homo sapiens: 7-(2,2-dimethylpropyl)-6-[(2,4-dioxo-1,3,8-triazaspiro[4.5]dec-3-yl)methyl]-7H-pyrrolo[2,3-d]pyrimidine-2-carbonitrile [Teno 2008b, Teno 2010]; 7-(2,2-dimethylpropyl)-6-[(2,4-dioxo-1,3,8-triazaspiro[4.5]dec-8-yl)methyl]-7H-pyrrolo[2,3-d]pyrimidine-2-carbonitrile [Teno 2008b, Teno 2010]; 7-(2,2-dimethylpropyl)-6-[(2,4-dioxo-3-propyl-1,3,8-triazaspiro[4.5]dec-8-yl)methyl]-7H-pyrrolo[2,3-d]pyrimidine-2-carbonitrile [Teno 2008b, Teno 2010]; 7-(2,2-dimethylpropyl)-6-[(2,4-dioxo-8-propyl-1,3,8-triazaspiro[4.5]dec-3-yl)methyl]-7H-pyrrolo[2,3-d]pyrimidine-2-carbonitrile [Teno 2008b, Teno 2010]; 7-(2,2-dimethylpropyl)-6-[(3-methyl-2,4-dioxo-1,3,8-triazaspiro[4.5]dec-8-yl)methyl]-7H-pyrrolo[2,3-d]pyrimidine-2-carbonitrile [Teno 2008b, Teno 2010]; 7-(2,2-dimethylpropyl)-6-[(5-fluoro-2-oxospiro[indole-3,4'-piperidin]-1(2H)-yl)methyl]-7H-pyrrolo[2,3-d]pyrimidine-2-carbonitrile [Teno 2008b, Teno 2010]; 7-(2,2-dimethylpropyl)-6-[(5-methoxy-2-oxospiro[indole-3,4'-piperidin]-1(2H)-yl)methyl]-7H-pyrrolo[2,3-d]pyrimidine-2-carbonitrile [Teno 2008b, Teno 2010]; P2/S2 and P3/S3 interaction of cathepsin K inhibitors with pyrrolopyrimidine scaffold and structure of the common intermediate, overview [Teno 2008b]; 6-[[4-(4-acetyl-1,4-diazepan-1-yl)phenoxy]methyl]-7-(2-cyclohexylethyl)-7H-pyrrolo[2,3-d]pyrimidine-2-carbonitrile [Irie 2008c]; 6-[[4-(4-acetylpiperazin-1-yl)-2-fluorophenoxy]methyl]-7-(2-cyclohexylethyl)-7H-pyrrolo[2,3-d]pyrimidine-2-carbonitrile [Irie 2008c]; 6-[[4-(4-acetylpiperazin-1-yl)-3-fluorophenoxy]methyl]-7-(2-cyclohexylethyl)-7H-pyrrolo[2,3-d]pyrimidine-2-carbonitrile [Irie 2008c]; 6-[[4-(4-acetylpiperazin-1-yl)phenoxy]methyl]-7-(2-cycloheptylethyl)-7H-pyrrolo[2,3-d]pyrimidine-2-carbonitrile [Irie 2008c]; 6-[[4-(4-acetylpiperazin-1-yl)phenoxy]methyl]-7-(2-cyclohexylethyl)-7H-pyrrolo[2,3-d]pyrimidine-2-carbonitrile [Irie 2008c]; 6-[[4-(4-acetylpiperazin-1-yl)phenoxy]methyl]-7-(2-cyclopentylethyl)-7H-pyrrolo[2,3-d]pyrimidine-2-carbonitrile [Irie 2008c]; 6-[[4-(4-acetylpiperazin-1-yl)phenoxy]methyl]-7-[2-(4,4-difluorocyclohexyl)ethyl]-7H-pyrrolo[2,3-d]pyrimidine-2-carbonitrile [Irie 2008c]; 6-[[4-(4-acetylpiperazin-1-yl)phenoxy]methyl]-7-[2-(4-chlorophenyl)ethyl]-7H-pyrrolo[2,3-d]pyrimidine-2-carbonitrile [Irie 2008c]; E64 (i.e. L-3-carboxy-trans-2,3-epoxypropionyl-leucylamido-(4-guanidino)butane, inhibitor-enzyme complex structure 9in presence of different chondroitin 4-sulfate fractions, overview) [Li 2008]; odanacatib (i.e. MK-0822, development of an enantioselective method for synthesis of the potent cathepsin K inhibitor, via triflate displacement of an alpha-trifluoromethylbenzyl triflate, overview. The key step involves the novel stereospecific SN2 triflate displacement of a chiral alpha-trifluoromethylbenzyl triflate with (S)-gamma-fluoroleucine ethyl ester to generate the required alpha-trifluoromethylbenzyl amino stereocenter) [O'Shea 2009]
Inhibitors (-) in Homo sapiens: carbobenzyloxy-Phe-Phe-CH2F [Park 2009]; methyl 5-acetoxy-dinaphtho[1,2-2'3']furan-7,12-dione-6-carboxylate [Park 2009]; methyl 5-hydroxy-dinaphtho[1,2-2'3']furan-7,12-dione-6-carboxylate (furanquinone from Paulownia tomentosa stem) [Park 2009]; methyl 5-methoxy dinaphtho[1,2-2'3']furan-7,12-dione-6-carboxylate [Park 2009]; methyl 5-propoxy-dinaphtho[1,2-2'3']furan-7,12-dione-6-carboxylate [Park 2009]; 1-(N-benzyloxycarbonyl-leucyl)-5-(N-Boc-phenylalanylleucyl)carbohydrazide (cathepsin K inhibitor) [Li 2010]; balicatib (high degree of potency and selectivity for purified human Cat K) [Desmarais 2009]; benzyl [(2S)-1-{2-[(2-{(2S)-2-[(2-amino-3-phenylpropanoyl)amino]-4-methylpentanoyl}hydrazinyl)carbonyl]hydrazinyl}-4-methyl-1-oxopentan-2-yl]carbamate (shows any degree of Cat K selectivity (10fold vs. Cat L and F)) [Desmarais 2009]; BML-244 (has moderate selectivity (more than 30fold), but is a relatively weak inhibitor of human Cat K) [Desmarais 2009]; Boc-Phe-Leu-NHNH-CO-NHNH-Leu-Z [Desmarais 2009]; dibenzyl [(2-oxopropane-1,3-diyl)bis{imino[(2S)-4-methyl-1-oxopentane-1,2-diyl]}]biscarbamate [Desmarais 2009]; K4b (potent, reversible, Cat K-selective inhibitor) [Desmarais 2009]; L-873724 (high degree of potency and selectivity (more than 100fold) for purified human Cat K) [Desmarais 2009]; not inhibited by pyrimidine nitrile [Desmarais 2009]; Mu-Leu-Hph-fluoromethylketone (highly potent versus Cat K, but is essentially non-selective versus all human cathepsins) [Desmarais 2009]; NC-2300 [Desmarais 2009]; odanacatib (high degree of potency and selectivity for purified human Cat K) [Desmarais 2009]; relacatib (highly potent versus human Cat K, but lacks selectivity versus Cat L, S, and F) [Desmarais 2009]; 2-(3-methoxyphenyl)-3,5-dioxo-4-propyl-2,3,4,5-tetrahydro-1,2,4-triazine-6-carbonitrile [Rankovic 2010a]; 2-(3-methylphenyl)-3,5-dioxo-4-propyl-2,3,4,5-tetrahydro-1,2,4-triazine-6-carbonitrile [Rankovic 2010a]; 2-(3-tert-butylphenyl)-3,5-dioxo-4-propyl-2,3,4,5-tetrahydro-1,2,4-triazine-6-carbonitrile [Rankovic 2010a]; 2-(biphenyl-3-yl)-3,5-dioxo-4-propyl-2,3,4,5-tetrahydro-1,2,4-triazine-6-carbonitrile [Rankovic 2010a]; 2-(cyclohexylmethyl)-3,5-dioxo-4-propyl-2,3,4,5-tetrahydro-1,2,4-triazine-6-carbonitrile [Rankovic 2010a]; 2-cycloheptyl-3,5-dioxo-4-propyl-2,3,4,5-tetrahydro-1,2,4-triazine-6-carbonitrile [Rankovic 2010a]; 2-cycloheptyl-3,5-dioxo-4-[3-(piperidin-1-yl)propyl]-2,3,4,5-tetrahydro-1,2,4-triazine-6-carbonitrile [Rankovic 2010a]
Inhibitors (-) in Homo sapiens: 2-cycloheptyl-4-[2-(dimethylamino)ethyl]-3,5-dioxo-2,3,4,5-tetrahydro-1,2,4-triazine-6-carbonitrile [Rankovic 2010a]; 2-cycloheptyl-4-[3-(morpholin-4-yl)propyl]-3,5-dioxo-2,3,4,5-tetrahydro-1,2,4-triazine-6-carbonitrile [Rankovic 2010a]; 2-cyclohexyl-3,5-dioxo-4-propyl-2,3,4,5-tetrahydro-1,2,4-triazine-6-carbonitrile [Rankovic 2010a]; 2-cyclopentyl-3,5-dioxo-4-propyl-2,3,4,5-tetrahydro-1,2,4-triazine-6-carbonitrile [Rankovic 2010a]; 2-[3-(hydroxymethyl)phenyl]-3,5-dioxo-4-propyl-2,3,4,5-tetrahydro-1,2,4-triazine-6-carbonitrile [Rankovic 2010a]; 3,5-dioxo-2-phenyl-4-propyl-2,3,4,5-tetrahydro-1,2,4-triazine-6-carbonitrile [Rankovic 2010a]; 3,5-dioxo-2-[3-(propan-2-yl)phenyl]-4-propyl-2,3,4,5-tetrahydro-1,2,4-triazine-6-carbonitrile [Rankovic 2010a]; 3,5-dioxo-4-(2-phenylethyl)-2-[3-(trifluoromethyl)phenyl]-2,3,4,5-tetrahydro-1,2,4-triazine-6-carbonitrile [Rankovic 2010a]; 3,5-dioxo-4-phenyl-2-[3-(trifluoromethyl)phenyl]-2,3,4,5-tetrahydro-1,2,4-triazine-6-carbonitrile [Rankovic 2010a]; 3,5-dioxo-4-propyl-2-[4-(trifluoromethyl)phenyl]-2,3,4,5-tetrahydro-1,2,4-triazine-6-carbonitrile [Rankovic 2010a]; 3,5-dioxo-4-[2-(piperidin-1-yl)ethyl]-2-[3-(trifluoromethyl)phenyl]-2,3,4,5-tetrahydro-1,2,4-triazine-6-carbonitrile [Rankovic 2010a]; 3,5-dioxo-4-[3-(piperidin-1-yl)propyl]-2-[3-(propan-2-yl)phenyl]-2,3,4,5-tetrahydro-1,2,4-triazine-6-carbonitrile [Rankovic 2010a]; 3,5-dioxo-4-[3-(piperidin-1-yl)propyl]-2-[3-(trifluoromethyl)phenyl]-2,3,4,5-tetrahydro-1,2,4-triazine-6-carbonitrile [Rankovic 2010a]; 4-benzyl-3,5-dioxo-2-[3-(trifluoromethyl)phenyl]-2,3,4,5-tetrahydro-1,2,4-triazine-6-carbonitrile [Rankovic 2010a]; 4-butyl-3,5-dioxo-2-[3-(trifluoromethyl)phenyl]-2,3,4,5-tetrahydro-1,2,4-triazine-6-carbonitrile [Rankovic 2010a]; 4-cyclopentyl-3,5-dioxo-2-[3-(trifluoromethyl)phenyl]-2,3,4,5-tetrahydro-1,2,4-triazine-6-carbonitrile [Rankovic 2010a]; 4-ethyl-3,5-dioxo-2-[3-(trifluoromethyl)phenyl]-2,3,4,5-tetrahydro-1,2,4-triazine-6-carbonitrile [Rankovic 2010a]; 4-methyl-3,5-dioxo-2-[3-(trifluoromethyl)phenyl]-2,3,4,5-tetrahydro-1,2,4-triazine-6-carbonitrile [Rankovic 2010a]; 4-[2-(dimethylamino)ethyl]-3,5-dioxo-2-[3-(trifluoromethyl)phenyl]-2,3,4,5-tetrahydro-1,2,4-triazine-6-carbonitrile [Rankovic 2010a]; 4-[3-(dimethylamino)propyl]-3,5-dioxo-2-[3-(trifluoromethyl)phenyl]-2,3,4,5-tetrahydro-1,2,4-triazine-6-carbonitrile [Rankovic 2010a]; 4-[3-(morpholin-4-yl)propyl]-3,5-dioxo-2-[3-(trifluoromethyl)phenyl]-2,3,4,5-tetrahydro-1,2,4-triazine-6-carbonitrile [Rankovic 2010a]
Inhibitors (-) in Homo sapiens: 6-cyano-2-(3-trifluoromethyl-phenyl)-3,5-dioxo-1,2,4-triazine (poor catK potency) [Rankovic 2010a]; 4-(3,4-dimethylphenyl)-6-propylpyrimidine-2-carbonitrile [Rankovic 2010b]; 4-(3-cyanophenyl)-6-propylpyrimidine-2-carbonitrile [Rankovic 2010b]; 4-(3-cyclopentylphenyl)-6-propylpyrimidine-2-carbonitrile [Rankovic 2010b]; 4-(3-methylphenyl)-6-propylpyrimidine-2-carbonitrile [Rankovic 2010b]; 4-(3-tert-butylphenyl)-6-propylpyrimidine-2-carbonitrile [Rankovic 2010b]; 4-cycloheptyl-6-propylpyrimidine-2-carbonitrile [Rankovic 2010b]; 4-cycloheptyl-6-[3-(piperidin-1-yl)propyl]pyrimidine-2-carbonitrile [Rankovic 2010b, Lu 2018]; 4-cyclohexyl-6-propylpyrimidine-2-carbonitrile [Rankovic 2010b]; 4-cyclooctyl-6-propylpyrimidine-2-carbonitrile [Rankovic 2010b]; 4-phenyl-6-propylpyrimidine-2-carbonitrile [Rankovic 2010b]; 4-propyl-6-[2-(trifluoromethyl)phenyl]pyrimidine-2-carbonitrile [Rankovic 2010b]; 4-propyl-6-[3-(trifluoromethyl)phenyl]pyrimidine-2-carbonitrile (moderate cathepsin K potency) [Rankovic 2010b]; 4-propyl-6-[4-(trifluoromethyl)phenyl]pyrimidine-2-carbonitrile [Rankovic 2010b]; 4-[2-chloro-3-(trifluoromethyl)phenyl]-6-propylpyrimidine-2-carbonitrile [Rankovic 2010b]; 4-[3-(methylsulfonyl)phenyl]-6-propylpyrimidine-2-carbonitrile [Rankovic 2010b]; 4-[3-(pentan-3-ylamino)propyl]-6-[3-(trifluoromethyl)phenyl]pyrimidine-2-carbonitrile [Rankovic 2010b]; 4-[3-(piperidin-1-yl)propyl]-6-[3-(trifluoromethyl)phenyl]pyrimidine-2-carbonitrile [Rankovic 2010b]; 4-[3-(tert-butylamino)propyl]-6-[3-(trifluoromethyl)phenyl]pyrimidine-2-carbonitrile [Rankovic 2010b]; 4-[4-chloro-3-(trifluoromethyl)phenyl]-6-propylpyrimidine-2-carbonitrile [Rankovic 2010b]; MK-0674 (orally bioavailable potent and selective cathepsin K inhibitor) [Isabel 2010]; N-(1-cyanocyclopropyl)-4-fluoro-N2-[(1S)-2,2,2-trifluoro-1-[4'-(1-hydroxycyclopropyl)biphenyl-4-yl]ethyl]-L-leucinamide [Isabel 2010]; N-(1-cyanocyclopropyl)-4-fluoro-N2-[(1S)-2,2,2-trifluoro-1-[4'-(2-hydroxypropan-2-yl)biphenyl-4-yl]ethyl]-L-leucinamide [Isabel 2010, Black 2010]; N-(1-cyanocyclopropyl)-4-fluoro-N2-[(1S)-2,2,2-trifluoro-1-[4-(4-methyl-4,5-dihydro-1,3-thiazol-2-yl)phenyl]ethyl]-L-leucinamide [Isabel 2010]; N-(1-cyanocyclopropyl)-4-fluoro-N2-[(1S)-2,2,2-trifluoro-1-[4-(quinolin-6-yl)phenyl]ethyl]-L-leucinamide [Isabel 2010]; N-(1-cyanocyclopropyl)-4-fluoro-N2-[(1S)-2,2,2-trifluoro-1-[4-[5-(1-hydroxycyclopropyl)pyridin-2-yl]phenyl]ethyl]-L-leucinamide [Isabel 2010]; N-(1-cyanocyclopropyl)-4-fluoro-N2-[(1S)-2,2,2-trifluoro-1-[4-[6-(methylsulfonyl)pyridin-3-yl]phenyl]ethyl]-L-leucinamide [Isabel 2010]
Inhibitors (-) in Homo sapiens: N-(1-cyanocyclopropyl)-N2-[(1S)-1-[4'-[(1R)-2,2-difluoro-1-hydroxyethyl]biphenyl-4-yl]-2,2,2-trifluoroethyl]-4-fluoro-L-leucinamide [Isabel 2010]; N-(1-cyanocyclopropyl)-N2-[(1S)-1-[4'-[(1S)-2,2-difluoro-1-hydroxyethyl]biphenyl-4-yl]-2,2,2-trifluoroethyl]-4-fluoro-L-leucinamide [Isabel 2010, Black 2010]; N2-[(1S)-1-[4'-(1-carbamoylcyclopropyl)biphenyl-4-yl]-2,2,2-trifluoroethyl]-N-(1-cyanocyclopropyl)-4-fluoro-L-leucinamide [Isabel 2010]; N2-[(1S)-1-[4'-[(2S)-1-amino-1-oxopropan-2-yl]biphenyl-4-yl]-2,2,2-trifluoroethyl]-N-(1-cyanocyclopropyl)-4-fluoro-L-leucinamide [Isabel 2010]; N2-[(1S)-1-[4-[5-(1-carbamoylcyclopropyl)pyridin-2-yl]phenyl]-2,2,2-trifluoroethyl]-N-(1-cyanocyclopropyl)-4-fluoro-L-leucinamide [Isabel 2010]; odanacatib [Isabel 2010, Fuller 2010, Black 2010, Mons 2019]; (2S)-2-amino-N-[(1S)-2-(biphenyl-4-yl)-1-cyanoethyl]butanamide [Li 2009b]; N-[(1E,3S)-5-phenyl-1-(phenylsulfonyl)pent-1-en-3-yl]-L-norvalinamide [Li 2009b]; N2-(morpholin-4-ylcarbonyl)-N-[(1E,3S)-5-phenyl-1-(phenylsulfonyl)pent-1-en-3-yl]-L-leucinamide [Li 2009b]; MV061606 [Fuller 2010]; MV076159 [Fuller 2010]; odanacatib (MK-0822, orally active, potent and selective cathepsin K inhibitor) [Stoch 2009]; L-873724 [Kometani 2010, Black 2010]; odanacatib (MK-0822) [Kometani 2010]; (1R,2S)-N-(cyanomethyl)-2-[2-[4-(methylsulfanyl)phenyl]ethyl]cyclohexanecarboxamide [Black 2010]; balicatib [Black 2010, Podgorski 2009]; benzyl [1-[(cyanomethyl)carbamoyl]cyclohexyl]carbamate [Black 2010]; MK-0674 [Black 2010]; N-(1-cyanocyclopropyl)-N2-[(1S)-1-[4'-[(1R)-2,2-difluoro-1-hydroxyethyl]biphenyl-4-yl]-2,2,2-trifluoroethyl]-4-fluoro-L-leucinamide (MIV-701) [Black 2010]; relacatib [Black 2010]; 2-(cyclohexylamino)pyrimidine-4-carbonitrile [Teno 2010]; 2-[[2-cyano-7-(2,2-dimethylpropyl)-7H-pyrrolo[2,3-d]pyrimidin-6-yl]methyl]-N-cyclohexyl-1,3-dioxo-2,8-diazaspiro[4.5]decane-8-carboxamide [Teno 2010]; 2-[[2-cyano-7-(2,2-dimethylpropyl)-7H-pyrrolo[2,3-d]pyrimidin-6-yl]methyl]-N-methyl-1,3-dioxo-2,8-diazaspiro[4.5]decane-8-carboxamide [Teno 2010]; 3-(cyclohexylamino)benzonitrile [Teno 2010]; 4-(cyclohexylamino)pyrimidine-2-carbonitrile [Teno 2010]; 6-(4-chlorobenzyl)-7-(2,2,2-trifluoroethyl)-7H-pyrrolo[2,3-d]pyrimidine-2-carbonitrile [Teno 2010]; 6-(4-chlorobenzyl)-7-(2-cycloheptylethyl)-7H-pyrrolo[2,3-d]pyrimidine-2-carbonitrile [Teno 2010]; 6-(4-chlorobenzyl)-7-(2-cyclohexylethyl)-7H-pyrrolo[2,3-d]pyrimidine-2-carbonitrile [Teno 2010]; 6-(4-chlorobenzyl)-7-(2-cyclooctylethyl)-7H-pyrrolo[2,3-d]pyrimidine-2-carbonitrile [Teno 2010]

References:
[Ayesa 2009] Ayesa, S.; Lindquist, C.; Agback, T.; Benkestock, K.; Classon, B.; Henderson, I.; Hewitt, E.; Jansson, K.; Kallin, A.; Sheppard, D.; Samuelsson, B. Solid-phase parallel synthesis and SAR of 4-amidofuran-3-one inhibitors of cathepsin S: effect of sulfonamides P3 substituents on potency and selectivity (2009), Bioorg. Med. Chem., 17, 1307-1324.
[Kozloff 2009] Kozloff, K.M.; Quinti, L.; Patntirapong, S.; Hauschka, P.V.; Tung, C.H.; Weissleder, R.; Mahmood, U. Non-invasive optical detection of cathepsin K-mediated fluorescence reveals osteoclast activity in vitro and in vivo (2009), Bone, 44, 190-198.
[Ravikumar 2008] Ravikumar, M.; Pavan, S.; Bairy, S.; Pramod, A.B.; Sumakanth, M.; Kishore, M.; Sumithra, T. Virtual screening of cathepsin K inhibitors using docking and pharmacophore models (2008), Chem. Biol. Drug Des., 72, 79-90.
[Kleer 2008] Kleer, C.G.; Bloushtain-Qimron, N.; Chen, Y.H.; Carrasco, D.; Hu, M.; Yao, J.; Kraeft, S.K.; Collins, L.C.; Sabel, M.S.; Argani, P.; Gelman, R.; Schnitt, S.J.; Krop, I.E.; Polyak, K. Epithelial and stromal cathepsin K and CXCL14 expression in breast tumor progression (2008), Clin. Cancer Res., 14, 5357-5367.
[Svelander 2009] Svelander, L.; Erlandsson-Harris, H.; Astner, L.; Grabowska, U.; Klareskog, L.; Lindstrom, E.; Hewitt, E. Inhibition of cathepsin K reduces bone erosion, cartilage degradation and inflammation evoked by collagen-induced arthritis in mice (2009), Eur. J. Pharmacol., 613, 155-162.
[Wilson 2009] Wilson, S.R.; Peters, C.; Saftig, P.; Broemme, D. Cathepsin K activity-dependent regulation of osteoclast actin ring formation and bone resorption (2009), J. Biol. Chem., 284, 2584-2592.
[Teno 2008b] Teno, N.; Masuya, K.; Ehara, T.; Kosaka, T.; Miyake, T.; Irie, O.; Hitomi, Y.; Matsuura, N.; Umemura, I.; Iwasaki, G.; Fukaya, H.; Toriyama, K.; Uchiyama, N.; Nonomura, K.; Sugiyama, I.; Kometani, M. Effect of cathepsin K inhibitors on bone resorption (2008), J. Med. Chem., 51, 5459-5462.
[Irie 2008c] Irie, O.; Kosaka, T.; Ehara, T.; Yokokawa, F.; Kanazawa, T.; Hirao, H.; Iwasaki, A.; Sakaki, J.; Teno, N.; Hitomi, Y.; Iwasaki, G.; Fukaya, H.; Nonomura, K.; Tanabe, K.; Koizumi, S.; Uchiyama, N.; Bevan, S.J.; Malcangio, M.; Gentry, C.; Fox, A.J.; Yaqoob, M.; Culshaw, A.J.; Allan Hallett, A.J. Discovery of orally bioavailable cathepsin S inhibitors for the reversal of neuropathic pain (2008), J. Med. Chem., 51, 5502-5505.
[Li 2008] Li, Z.; Kienetz, M.; Cherney, M.M.; James, M.N.; Broemme, D. The crystal and molecular structures of a cathepsin K:chondroitin sulfate complex (2008), J. Mol. Biol., 383, 78-91.
[O'Shea 2009] O'Shea, P.D.; Chen, C.Y.; Gauvreau, D.; Gosselin, F.; Hughes, G.; Nadeau, C.; Volante, R.P. A practical enantioselective synthesis of odanacatib, a potent Cathepsin K inhibitor, via triflate displacement of an alpha-trifluoromethylbenzyl triflate (2009), J. Org. Chem., 74, 1605-1610.
[Park 2009] Park, Y.; Kong, J.Y.; Cho, H. A furanquinone from Paulownia tomentosa stem for a new cathepsin K inhibitor (2009), Phytother. Res., 23, 1485-1488.
[Li 2010] Li, W.A.; Barry, Z.T.; Cohen, J.D.; Wilder, C.L.; Deeds, R.J.; Keegan, P.M.; Platt, M.O. Detection of femtomole quantities of mature cathepsin K with zymography (2010), Anal. Biochem., 401, 91-98.
[Desmarais 2009] Desmarais, S.; Masse, F.; Percival, M.D. Pharmacological inhibitors to identify roles of cathepsin K in cell-based studies: a comparison of available tools (2009), Biol. Chem., 390, 941-948.
[Rankovic 2010a] Rankovic, Z.; Cai, J.; Fradera, X.; Dempster, M.; Mistry, A.; Mitchell, A.; Long, C.; Hamilton, E.; King, A.; Boucharens, S.; Jamieson, C.; Gillespie, J.; Cumming, I.; Uitdehaag, J.; van Zeeland, M. Dioxo-triazines as a novel series of cathepsin K inhibitors (2010), Bioorg. Med. Chem. Lett., 20, 1488-1490.
[Rankovic 2010b] Rankovic, Z.; Cai, J.; Kerr, J.; Fradera, X.; Robinson, J.; Mistry, A.; Hamilton, E.; McGarry, G.; Andrews, F.; Caulfield, W.; Cumming, I.; Dempster, M.; Waller, J.; Scullion, P.; Martin, I.; Mitchell, A.; Long, C.; Baugh, M.; Westwood, P.; Kinghorn, E.; Bruin, J.; Hamilton, W.; Uitdehaag, J.; van Z, v.a.n..Z.e. Design and optimization of a series of novel 2-cyano-pyrimidines as cathepsin K inhibitors (2010), Bioorg. Med. Chem. Lett., 20, 1524-1527.
[Isabel 2010] Isabel, E.; Bateman, K.P.; Chauret, N.; Cromlish, W.; Desmarais, S.; Duong, l.e..T.; Falgueyret, J.P.; Gauthier, J.Y.; Lamontagne, S.; Lau, C.K.; Leger, S.; LeRiche, T.; Levesque, J.F.; Li, C.S.; Masse, F.; McKay, D.J.; Mellon, C.; Nicoll-Griffith, D.A.; Oballa, R.M.; Percival, M.D.; Riendeau, D.; Robichaud, The discovery of MK-0674, an orally bioavailable cathepsin K inhibitor (2010), Bioorg. Med. Chem. Lett., 20, 887-892.
[Li 2009b] Li, J.; Petrassi, H.; Tumanut, C.; Masick, B.; Trussell, C.; Harris, J. Substrate optimization for monitoring cathepsin C activity in live cells (2009), Bioorg. Med. Chem., 17, 1064-1070.
[Fuller 2010] Fuller, K.; Lindstrom, E.; Edlund, M.; Henderson, I.; Grabowska, U.; Szewczyk, K.A.; Moss, R.; Samuelsson, B.; Chambers, T.J. The resorptive apparatus of osteoclasts supports lysosomotropism and increases potency of basic versus non-basic inhibitors of cathepsin K (2010), Bone, 46, 1400-1407.
[Stoch 2009] Stoch, S.A.; Zajic, S.; Stone, J.; Miller, D.L.; Van Dyck, K.; Gutierrez, M.J.; De Decker, M.; Liu, L.; Liu, Q.; Scott, B.B.; Panebianco, D.; Jin, B.; Duong, L.T.; Gottesdiener, K.; Wagner, J.A. Effect of the cathepsin K inhibitor odanacatib on bone resorption biomarkers in healthy postmenopausal women: two double-blind, randomized, placebo-controlled phase I studies (2009), Clin. Pharmacol. Ther., 86, 175-182.
[Kometani 2010] Kometani, M.; Nonomura, K.; Tomoo, T.; Niwa, S. Hurdles in the drug discovery of cathepsin K inhibitors (2010), Curr. Top. Med. Chem., 10, 733-744.
[Black 2010] Black, W.C. Peptidomimetic inhibitors of cathepsin K (2010), Curr. Top. Med. Chem., 10, 745-751.
[Teno 2010] Teno, N.; Masuya, K. Orally bioavailable cathepsin K inhibitors with pyrrolopyrimidine scaffold (2010), Curr. Top. Med. Chem., 10, 752-766.
[Podgorski 2009] Podgorski, I. Future of anticathepsin K drugs: dual therapy for skeletal disease and atherosclerosis? (2009), Future Med. Chem., 1, 21-34.
[Mons 2019] Mons, E.; Jansen, I.D.C.; Loboda, J.; van Doodewaerd, B.R.; Hermans, J.; Verdoes, M.; van Boeckel, C.A.A.; van Veelen, P.A.; Turk, B.; Turk, D.; Ovaa, H. The Alkyne moiety as a latent electrophile in irreversible covalent small molecule inhibitors of cathepsin K (2019), J. Am. Chem. Soc., 141, 3507-3514 .
[Lu 2018] Lu, J.; Wang, M.; Wang, Z.; Fu, Z.; Lu, A.; Zhang, G. Advances in the discovery of cathepsin K inhibitors on bone resorption (2018), J. Enzyme Inhib. Med. Chem., 33, 890-904 .